Kinase: Chuk (conserved helix-loop-helix ubiquitous kinase)
Organism: Mus musculus
Source: PhosphoSitePlus kinase-substrate dataset
Notation: residue and position, then seven residues on each side, with modifiable residues in lower case

Substrates (12):
- Cdkn1b (cyclin dependent kinase inhibitor 1B): T183 DGsPNAGtVEQtPKK (in vivo, human kinase); T183 DGsPNAGtVEQtPKK (in vitro); S12 RVsNGsPsLERMDAR (in vitro); S178 EENVsDGsPNAGtVE (in vitro); T42 PVNHEELtRDLEKHC in CDI (in vitro); S175 NRtEENVsDGsPNAG (in vitro)
- Chuk (conserved helix-loop-helix ubiquitous kinase): S176 AKDVDQGsLCTsFVG in Pkinase (in vivo, human kinase)
- Dcun1d5 (defective in cullin neddylation 1 domain containing 5): S41 QPPARLIsGEEDFSR (in vivo and in vitro, human kinase)
- H3f3b (H3.3 histone B): S10 tKQTARksTGGkAPR in Histone (in vivo and in vitro)
- Hspa8 (heat shock protein family A (Hsp70) member 8): S85 FDDAVVQsDMkHWPF in HSP70 (in vivo and in vitro, human kinase)
- Irs1 (insulin receptor substrate 1): S307 tEsITAtsPAsMVGG (in vivo)
- Ncor1 (nuclear receptor co-repressor 1): S2348 NKSNsRKsKsPIPGQ (in vitro, human kinase); S2345 KLINKSNsRKsKsPI (in vitro, human kinase)
- Nfkbia (nuclear factor of kappa light polypeptide gene enhancer in B cells inhibitor, alpha): S32 LVDDRHDsGLDsMKD (in vitro); S36 RHDsGLDsMKDEEYE (in vitro)
- Pias1 (protein inhibitor of activated STAT 1): S90 SPMPPTLsPSTIPQL (in vivo, human kinase)
- Pik3r1 (phosphoinositide-3-kinase regulatory subunit 1): S690 EPYNLYSsLKELVLH in SH2 (in vivo and in vitro, human kinase)
- Rela (Rela proto-oncogene, NFKB subunit): S534 sGDEDFssIADMDFS (in vivo and in vitro, human kinase); S534 sGDEDFssIADMDFS (in vivo and in vitro)
- Rorc (RAR-related orphan receptor gamma): S376 GCSELISsIFDFSHF in Hormone_recep (in vivo, human kinase); S376 GCSELISsIFDFSHF in Hormone_recep (in vitro)
